NAD(+) biosynthesis in Alkaliphilus oremlandii (strain OhILAs) (Clostridium oremlandii (strain OhILAs))

Class: Cofactor biosynthesis

Sub-pathway: NAD(+) from deamido-NAD(+) (ammonia route)
Step 1 of 1: NH(3)-dependent NAD(+) synthetase, gene nadE (Clos_1779), UniProt A8MHN7, EC 6.3.1.5
  deamido-NAD(+) + NH4(+) + ATP = AMP + diphosphate + NAD(+) + H(+) [RHEA:21188]
  Evidence for the pathway: by sequence model
